Type: protein
Organism: Severe acute respiratory syndrome-related coronavirus

Targets:
1. [this protein] ([this protein], Severe acute respiratory syndrome-related coronavirus) up-regulates Apoptosis (phenotype) (indirect). PMID 17597455
2. [this protein] ([this protein], Severe acute respiratory syndrome-related coronavirus) down-regulates the activity of IRF3 by binding. PMID 29294448

Regulator: 8a
Identifier: Q7TFA0
Protein name: ORF8a protein